NppB probable permease of ABC transporter (nppB, PA1809); also called oppC

Organism: Pseudomonas aeruginosa PAO1
Location: Cytoplasmic Membrane
General function: transport